Transport systems of one family in the Transporter Classification Database (Auxiliary transport proteins).

Precolibactin peptidase, ClbP, of 493 aas and 4 TMSs, one N-terminal and three C-terminal (Velilla et al. 2023).
Example: ClbP of Frischella perrara
Substrates: protein
Protein: WP_039103905.1 - precolibactin peptidase ClbP - Frischella perrara - 4 TMS

Cyclic peptide export ABC transporter of 1037 aas and 10 TMSs in a 1 (N-terminal) + 3 + 2 + 2 + 2 TMS arrangement, with an N-terminal peptidase domain of 4 TMSs and a C-terminal half ABC domain of 6 TMSs.
Example: Peptidase + ABC transporter domain of Clostridium sp.
Substrates: cyclic peptide
Protein: WP_014312519 - WP_014312519.1 cyclic peptide export ABC transporter - Clostridium sp. BNL1100 - 9 TMS

Serine hydrolase domain-containing protein of 451 aas and possibly 4 TMSs, in a 2 (N-terminal) + 1 + 1 TMS arrangement.
Example: Hydrolase of Nocardia amikacinitolerans
Substrates: protein
Protein: WP_097243669.1 - serine hydrolase domain-containing protein - Nocardia amikacinitolerans

ACT family cephalosporin-hydrolyzing class C beta-lactamase of 380 aas and 1 N-terminal TMS.
Example: Hydrolase of Enterobacter asburiae
Substrates: cephalosporin
Protein: WP_196367168.1 - ACT family cephalosporin-hydrolyzing class C beta-lactamase - Enterobacter asburiae

Together, these records describe The d-Amino Acid Peptidase (dAAP) Family (TC 8.A.212).